Relations of Homo sapiens COL8A1 in Comparative Toxicogenomics Database, through Pathway Commons
Pathway Commons computed the links between genes from records about chemicals. Many just mean that two genes share a chemical or a treatment in the cited papers.

COL8A1 has its expression controlled by INS [PMID 28628672]; NOG [PMID 27188386]; TGFB1 [PMID 30165855].
COL8A1 is affected by 17beta-estradiol [PMID 30165855]; 2,3,7,8-tetrachlorodibenzodioxine [PMID 36370075]; 3,4-dichloroaniline [PMID 24172598]; 3-isobutyl-1-methyl-7H-xanthine [PMID 28628672]; 4,4'-sulfonyldiphenol [PMID 34186270]; Aflatoxin B2 alpha [PMID 30157460]; Arsenic [PMID 32525701]; Butylparaben [PMID 17121429]; CGP 52608 [PMID 28238834]; Didecyldimethylammonium [PMID 32763356]; O-methyleugenol [PMID 32234424]; Resveratrol [PMID 23557933]; S-(1,2-dichlorovinyl)-L-cysteine [PMID 35811015]; Zinc deficiency [PMID 18356318]; aflatoxin B1 [PMID 27153756, 30157460]; aristolochic acid A [PMID 33212167]; benzo[a]pyrene [PMID 27195522, 27901495, 32234424]; bis(2-chloroethyl) sulfide [PMID 25102026]; bisphenol A [PMID 25181051, 27685785, 34186270, 36737804, 37105096]; bisphenol F [PMID 31601247]; cadmium dichloride [PMID 12160620, 18560533]; calcitriol [PMID 26485663]; calcium dichloride [PMID 25824407]; copper(II) sulfate [PMID 20599845]; dexamethasone [PMID 28628672].
COL8A1 is affected by diallyl trisulfide [PMID 34995734]; dorsomorphin [PMID 27188386]; doxorubicin [PMID 29803840]; ethanol [PMID 29432896]; fulvestrant [PMID 31601247]; geldanamycin [PMID 26705709]; indometacin [PMID 28628672]; lipopolysaccharide [PMID 35811015]; mercury dibromide [PMID 27188386]; methylparaben [PMID 17121429]; nickel atom [PMID 24768652, 25583101]; nickel sulfate [PMID 22714537]; paracetamol [PMID 26690555]; permethrin [PMID 37047231]; phenylmercury acetate [PMID 26272509, 27188386]; potassium chromate [PMID 22714537]; sodium arsenite [PMID 34032870]; sunitinib [PMID 31533062]; temozolomide [PMID 31758290]; triclosan [PMID 30510588]; troglitazone [PMID 25572481]; valproic acid [PMID 23179753, 29154799].
COL8A1 is in a complex with RORA.